MNXR196103: factor independent urate hydroxylase

Reaction: 1,3,7-trimethylurate + O2 + 2 H2O = CO2 + S-(+)-3,6,8-trimethylallantoin + H2O2
Mass and charge balanced.
Compounds:
- 1,3,7-trimethylurate (MNXM1368925; chebi:691622), C8H10N4O3, charge 0, SMILES CN1C(=O)C2=C(NC(=O)N2C)N(C)C1=O
- O2 (MNXM735438; chebi:15379), O2, charge 0, SMILES O=O
- H2O (WATER; mnx:WATER), H2O, charge 0, SMILES [H]O[H]
- CO2 (MNXM13; chebi:16526), CO2, charge 0, SMILES O=C=O
- S-(+)-3,6,8-trimethylallantoin (MNXM6778; metacycM:CPD-16699), C7H12N4O3, charge 0, SMILES CNC(=O)N(C)[C@@H]1NC(=O)N(C)C1=O
- H2O2 (MNXM732620; chebi:16240), H2O2, charge 0, SMILES [H]OO[H]
EC numbers: 1.7.3.3 (factor independent urate hydroxylase)

The same reaction in each source database:
- KEGG R07981: 1,3,7-Trimethyluric acid + Oxygen + 2 H2O <=> 3,6,8-Trimethylallantoin + CO2 + Hydrogen peroxide
